Organism: Gracilaria tenuistipitata var. liui (Red alga)

Member: Acyl carrier protein, gene acpP (Grc000111), UniProt Q6B8U3
  Location: Plastid, chloroplast
  Function: Carrier of the growing fatty acid chain in fatty acid biosynthesis.
  Evidence for the pathway: by sequence model
Member: Beta-ketoacyl-[acyl-carrier-protein] synthase III, gene fabH (Grc000008), UniProt Q6B945, EC 2.3.1.180
  malonyl-[ACP] + acetyl-CoA + H(+) = 3-oxobutanoyl-[ACP] + CO2 + CoA [RHEA:12080]
  Location: Plastid, chloroplast
  Evidence for the pathway: by sequence model

Pathway: fatty acid biosynthesis (lipid metabolism) in Gracilaria tenuistipitata var. liui (Red alga).
